Kinetic measurements of one enzymatic reaction
Brevibacterium sp.: alcohol dehydrogenase (EC 1.1.1.1). Source: Purification and characterization of the alcohol dehydrogenase with a broad substrate specificity originated from 2-phenylethanol-assimilating Brevibacterium sp. KU 1309 (PMID 16243283).
  - forward direction; rate law Michaelis-Menten; pH 10.4, 25 °C; concentration(NAD+) 0.0005 M, Km((S)-2-Phenylpropanol) 0.000157 M

Reaction: NAD+ + (S)-2-Phenylpropanol <-> NADH + H+ + (S)-2-Phenylpropionaldehyde (SABIO-RK)
MetaNetX Reaction: MNXR130949